Text mining of the figure suggests these Homo sapiens genes: TGFB1, TGFB2, TGFB3, TGFBR1, TGFBR2, TGFBR3, IL6, IL6R, ANGPT2, VPS51, EDN1, JAK1, JAK2, JAK3, TYK2, STAT3, COL6A1, COL6A2, COL6A3, COL6A5, COL6A6, COL7A1, COL8A1, COL8A2, COL9A1, COL9A2, COL9A3, COL10A1, COL11A1, COL11A2, COL12A1, COL13A1, COL14A1, COL15A1, COL16A1, COL17A1, COL18A1, COL19A1, COL20A1, COL21A1, COL22A1, COL23A1, COL24A1, COL25A1, COL26A1, COL27A1, COL28A1, COL1A1, COL1A2, COL4A1, COL4A2, COL4A3, COL4A4, COL4A5, COL4A6, COL5A1, COL5A2, COL5A3, ACTA1, ITK, SLC22A3, HIF1A, PDGFA, PDGFB, PDGFC, PDGFD, VEGFA, VEGFB, VEGFC, VEGFD, PGF, KDR, FLT1, FLT4, PDGFRB, PDGFRA

Caption: (A). Different JAK/STAT3 activators that play important roles in the pathophysiology of myocardial fibrosis. (1) TGF-β interacts with its receptor (TGF-βR) on the cell surface, initiating receptor kinase activity. This activity leads to JAK phosphorylation and subsequent activation of STAT3. However, the precise mechanism underlying this process remains to be fully elucidated. (2) IL-6 binds to its specific receptor, IL-6R, forming a complex. This complex then associates with the membrane protein gp130. Activation of JAKs, which are associated with gp130, is critical for phosphorylating specific tyrosine residues on gp130. These residues act as anchoring points for STAT3. (3) Ang II and ET-1 engage with the GPCR family, triggering the phosphorylation of tyrosine in JAK kinase and consequently activating STAT3. (4) PDGF and VEGF each bind to their respective tyrosine kinase receptors. This binding results in the phosphorylation of tyrosine residues on the receptors, which can indirectly or transactivate JAK, leading to the activation of the STAT3 pathway. Once phosphorylated, STAT3 dimerizes and moves into the nucleus. In the nucleus, these STAT3 dimers attach to specific DNA sequences, enhancing the transcription of genes that are pivotal in driving inflammation and fibrosis, including collagen, fibronectin, α-SMA, etc. In addition, the activation of STAT3 has the capability to stimulate the expression of HIF-1α and enhance the production of ECM in hypoxic environments. (B). Epithelial to mesenchymal transition (EMT). The activation of JAK/STAT3 signaling by pathological stimuli has the potential to induce a phenotypic transition of epithelial cells into mesenchymal cells. These mesenchymal cells exhibit enhanced migration and invasion capabilities. (By Figdraw)
Paper: JAK/STAT3 signaling in cardiac fibrosis: a promising therapeutic target. Heng Jiang, et al. Front Pharmacol. 2024;15(NA). PMC10940489, F4
Pathway figure: JAK/STAT3 signaling in cardiac fibrosis: a promising therapeutic target
